exodeoxyribonuclease VII large subunit Exonuclease VII (xseA, PA3777)

Organism: Pseudomonas aeruginosa PAO1
Location: Cytoplasmic
General function: DNA metabolic process, DNA catabolic process
Specific function: exodeoxyribonuclease VII activity, nucleic acid binding